TIM8 (SGD:S000007348)
Organism: Saccharomyces cerevisiae S288C
Type: Gene Ontology causal activity model

Annotated activities:
- TIM8 acts in protein insertion into mitochondrial inner membrane [PMID 10051608, PMID 10469659]
- TIM8 has unfolded protein holdase activity [PMID 10051608, PMID 10469659]
- TIM8 has zinc ion binding [PMID 30358795]
Other statements:
- TIM8 (located in mitochondrion) [PMID 16823961]
- TIM8 (located in mitochondrion) [PMID 24769239]
- TIM8 (part of Tim8-Tim13 complex) [PMID 10051608]
- TIM8 (part of Tim8-Tim13 complex) [PMID 12221072]